MetaCyc pathway: quercetin triglucoside biosynthesis

4 reactions in ModelSEED biochemistry, ordered through shared intermediates.

1. rxn26525 | RXN1F-462.c | Quercetin + UDP-GLUCOSE <=> UDP + 2 H+ + glucosyl 3-quercetin | EC 2.4.1.91
2. rxn46920 | quercetin 3-glucoside 2"-glucosyltransferase | UDP-glucose + glucosyl 3-quercetin <=> UDP + H+ + QUOSP | dG'0 -1.4 +/- 0.6 kcal/mol (eQuilibrator)
3. rxn04628 | UDP-glucose:flavonol-3-O-beta-D-glucosyl-(1->2)-beta-D-glucoside 2'''-O-beta-D-glucosyltransferase | UDP-glucose + QUOSP <=> UDP + H+ + Quercetin 3-sophorotrioside | EC 2.4.1.240; dG'0 -1.4 +/- 0.6 kcal/mol (eQuilibrator)
4. rxn36718 | flavonol 3-O-glucosyltransferase | UDP-glucose + Quercetin <=> UDP + 2 H+ + glucosyl 3-quercetin | EC 2.4.1.91

Classes: Flavonol Biosynthesis; Flavonoid Biosynthesis; Phenylpropanoid Derivative Biosynthesis; Secondary Metabolite Biosynthesis